colicin import membrane protein
KEGG ortholog K03646
Symbol: tolA

Functional classification
* KEGG Orthology (KO) > Brite Hierarchies > Protein families: signaling and cellular processes > Transporters
* Transporters > Other transporters > Electrochemical potential-driven transporters

Genes in model organisms
* Escherichia coli K-12 MG1655: tolA
* Pseudomonas aeruginosa PAO1: tolA

Cross-references
* COG: COG3064
* TC: 2.C.1.2

References
* Vankemmelbeke M et al. Energy-dependent immunity protein release during tol-dependent nuclease colicin translocation. J Biol Chem 284:18932-41 (2009) doi:10.1074/jbc.M806149200
* Kleanthous C. Swimming against the tide: progress and challenges in our understanding of colicin translocation. Nat Rev Microbiol 8:843-8 (2010) doi:10.1038/nrmicro2454
